Type: chemical
Organism: Homo sapiens

Targets:
1. [this chemical] down-regulates FLT3 by chemical inhibition. Other
2. [this chemical] down-regulates JAK2 by chemical inhibition. Other
3. [this chemical] down-regulates JAK3 by chemical inhibition. Other
4. [this chemical] down-regulates RET by chemical inhibition. Other

Regulator: TG101209
Identifier: CHEBI:90304